Organism: Homo sapiens

Regulation collected from pathway and interaction resources:
- Binding partners, no direction known: NF2 [HPRD, Lit-BM-17; PMID 15541357]

Intercellular roles and location: gap junction, intracellular, transmembrane

Target: SGSM3
Identifier: Q96HU1
Protein name: Small G protein signaling modulator 3